nitrate reductase (EC 1.7.99.4): catalytic mechanism

Nitrate reductase is a molybdenum-bis(molybdopterin guanine dinucleotide) dependent enzyme. It catalyses the reduction of nitrate to nitrite and water. The protein associates with NapB, a soluble haem-containing protein and NapC, a membrane-bound cytochrome c. The periplasmic nitrate reductases are not involved in the assimilation of nitrogen, and are not directly involved in the formation of electrochemical gradients (i.e. respiration) either. Rather, the purpose of this enzyme is either dissimilatory (i.e. to dispose of excess reductive equivalents) or indirectly respiratory by virtue of the consumption of electrons derived from NADH via the proton translocating NADH dehydrogenase.
Reference protein: Periplasmic nitrate reductase, napA (Q53176) of Cereibacter sphaeroides (strain ATCC 17023 / DSM 158 / JCM 6121 / CCUG 31486 / LMG 2827 / NBRC 12203 / NCIMB 8253 / ATH 2.4.1.) (Rhodobacter sphaeroides)
Reaction: nitrate (CHEBI:17632) + 2 iron(2+) (CHEBI:29033) + 2 hydron (CHEBI:15378) => water (CHEBI:15377) + nitrite (CHEBI:16301) + 2 iron(3+) (CHEBI:29034)

Mechanism proposal 1 (rating 3 of 3): The nitrate oxyanion attacks the molybdenum coordination in a displacement reaction, eliminating the Cys152 sulfur which results in the formation of a disulfide bridge within the coordination sphere. The nitrate ligand undergoes heterolytic dissociation from molybdenum to form the nitrite product. The oxygen ligand is left behind at the metal centre. The close proximity iron sulfur cluster provides an electron to the molybdenum centre via a bridging lysine residue. A solvent molecule acts as a proton donor to the dianionic molybdenum centre. The close proximity iron sulfur cluster provides an electron to the molybdenum centre via a bridging lysine residue. A solvent molecule acts as a proton donor, forming a water ligand within the metal coordination sphere. The Cys152 sulfur atom substitutes the water molecule coordinated to the molybdenum centre.
Step 1. The nitrate oxyanion attacks the molybdenum coordination in a displacement reaction, eliminating the Cys152 sulfur which results in the formation of a disulfide bridge within the coordination sphere. Physiological conditions allow an equilibrium between Mo(V) and Mo(VI) to exist [PMID:19360810].
Step 2. The nitrate ligand undergoes heterolytic dissociation from molybdenum to form the nitrite product. The oxygen ligand is left behind at the metal centre. Theoretical studies have shown an inner sphere mechanism to be more favourable than a potential second sphere alternative [PMID:19360810].
Step 3. The electron is relayed to the iron-sulfur cluster from a mobile electron carrier present in the quinol oxidation respiratory electron transport chain. The close proximity iron sulfur cluster provides an electron to the molybdenum centre via a bridging lysine residue.
Step 4. A solvent molecule acts as a proton donor to the dianionic molybdenum centre. The proton donor is presumed to be a solvent molecule because of the identification of solvent channels close to the metal coordination site. However, the possibility of a residue acting as a general acid has not been ruled out [PMID:10368307].
Step 5. The close proximity iron sulfur cluster provides an electron to the molybdenum centre via a bridging lysine residue. The electron is relayed to the iron-sulfur cluster from a mobile electron carrier present in the quinol oxidation respiratory electron transport chain.
Step 6. A solvent molecule acts as a proton donor, forming a water ligand within the metal coordination sphere. The proton donor is presumed to be a solvent molecule because of the identification of solvent channels close to the metal coordination site. However, the possibility of a residue acting as a general acid has not been ruled out [PMID:10368307].
Step 7. The Cys152 sulfur atom substitutes the water molecule coordinated to the molybdenum centre. The lone pair of electrons on the bridging sulfur substitutes the coordinated water. Both sulfur atoms of the disulfide bond are coordinated to the metal. In the absence of nitrate, the metal coordination sphere returns to its ground state.
Chemical components: native state of cofactor regenerated, intermediate terminated, overall product formed, bimolecular nucleophilic substitution, native state of enzyme regenerated, decoordination from a metal ion, electron transfer, redox reaction, cofactor used, electron relay, coordination to a metal ion, overall reactant used, intermediate formation, proton transfer, intramolecular elimination, intramolecular nucleophilic substitution
References: Crystal structure of the first dissimilatory nitrate reductase at 1.9 Å solved by MAD methods (PMID:10368307); Molybdenum and tungsten enzymes: a crystallographic and mechanistic overview (PMID:19452052); The effect of the sixth sulfur ligand in the catalytic mechanism of periplasmic nitrate reductase (PMID:19360810); Nitrate and periplasmic nitrate reductases. (PMID:24141308); DFT investigation of the molybdenum cofactor in periplasmic nitrate reductases: structure of the Mo(V) EPR-active species. (PMID:22397692); Structural and mechanistic insights on nitrate reductases. (PMID:26362109)

Catalytic residues:
- Gly412 (Gly383 in PDB 1ogy chain E, CATH 3.40.228.10), main-N: electrostatic stabiliser, hydrogen bond acceptor, hydrogen bond donor
- Met375 (Met346 in PDB 1ogy chain E, CATH 3.40.228.10): electrostatic stabiliser, polar/non-polar interaction, steric role
- Cys181 (Cys152 in PDB 1ogy chain E, CATH 3.40.228.10): activator, covalently attached, electrostatic stabiliser, metal ligand, nucleofuge, nucleophile
- Lys85 (Lys56 in PDB 1ogy chain E, CATH 3.30.200.210): activator, hydrogen bond donor, single electron acceptor, single electron donor, single electron relay
- Gln413 (Gln384 in PDB 1ogy chain E, CATH 3.40.228.10): electrostatic stabiliser, hydrogen bond acceptor
- Met182 (Met153 in PDB 1ogy chain E, CATH 3.40.228.10): electrostatic stabiliser, polar/non-polar interaction, steric role
